Thiamine diphosphate biosynthesis in Synechococcus sp. (strain CC9311)

Class: Cofactor biosynthesis

Member: Phosphomethylpyrimidine synthase, gene thiC (sync_0129), UniProt Q0IDV6, EC 4.1.99.17
  5-amino-1-(5-phospho-beta-D-ribosyl)imidazole + S-adenosyl-L-methionine = 4-amino-2-methyl-5-(phosphooxymethyl)pyrimidine + CO + 5'-deoxyadenosine + formate + L-methionine + 3 H(+) [RHEA:24840]
  Cofactors: [4Fe-4S] cluster
  Function: Catalyzes the synthesis of the hydroxymethylpyrimidine phosphate (HMP-P) moiety of thiamine from aminoimidazole ribotide (AIR) in a radical S-adenosyl-L-methionine (SAM)-dependent reaction.
  Evidence for the pathway: by sequence model

Sub-pathway: thiamine phosphate from 4-amino-2-methyl-5-diphosphomethylpyrimidine and 4-methyl-5-(2-phosphoethyl)-thiazole
Step 1 of 1: Thiamine-phosphate synthase, gene thiE (sync_0791), UniProt Q0IC17, EC 2.5.1.3
  2-[(2R,5Z)-2-carboxy-4-methylthiazol-5(2H)-ylidene]ethyl phosphate + 4-amino-2-methyl-5-(diphosphooxymethyl)pyrimidine + 2 H(+) = thiamine phosphate + CO2 + diphosphate [RHEA:47844]
  2-(2-carboxy-4-methylthiazol-5-yl)ethyl phosphate + 4-amino-2-methyl-5-(diphosphooxymethyl)pyrimidine + 2 H(+) = thiamine phosphate + CO2 + diphosphate [RHEA:47848]
  4-methyl-5-(2-phosphooxyethyl)-thiazole + 4-amino-2-methyl-5-(diphosphooxymethyl)pyrimidine + H(+) = thiamine phosphate + diphosphate [RHEA:22328]
  Cofactors: Mg(2+)
  Evidence for the pathway: by sequence model
